1-(9Z,12Z,15Z-octadecatrienoyl)-2-(7Z, 10Z, 13Z-hexadecatrienoyl)-sn-glycero-3-phosphate (cpd25123) in ModelSEED biochemistry

formula C37H59O8P, charge -2, mass 664.0; SMILES CC/C=C\C/C=C\C/C=C\CCCCCCCC(=O)OC[C@H](COP(=O)([O-])[O-])OC(=O)CCCCC/C=C\C/C=C\C/C=C\CC; InChIKey INZFHWSISOLQEQ-CXGDOZRDSA-L

Synonyms: 1-18:3-2-16:3-phosphatidate; 1-18:3-2-16:3-phosphatidic acid; 18:3-16:3-PA

MetaCyc CPD-8266

Formed in:
- H2O [inside] + ATP [inside] + 1-(9Z,12Z,15Z-octadecatrienoyl)-2-(7Z, 10Z, 13Z-hexadecatrienoyl)-sn-glycero-3-phosphate [inside] => ADP [inside] + Phosphate [inside] + H+ [inside] + 1-(9Z,12Z,15Z-octadecatrienoyl)-2-(7Z, 10Z, 13Z-hexadecatrienoyl)-sn-glycero-3-phosphate [outside] (rxn18230, EC 3.6.3.1)